Pathway figure: Gut microbiota-derived metabolites in MASLD pathogenesis under dysbiosis
Paper: Gut microbiota modulation by Traditional Chinese Medicine: a translational strategy for metabolic dysfunction-associated steatotic liver disease. Ting Zhou, et al. Front Pharmacol. 2025;16(NA). PMC12185430, F2
Automatic matches of the figure's words to Homo sapiens gene names (unchecked): BAS, TLR4, LBP, CYP2E1, CD14, MTOR, FGF19, AHR

Caption: Gut microbiota-derived metabolites in MASLD pathogenesis under dysbiosis. Under gut microbiota dysbiosis, multiple microbial metabolites—including SCFAs, BAs, LPS, endogenous ethanol, choline, and amino acids—are dysregulated, collectively driving MASLD progression. SCFAs (acetate, propionate, butyrate): Attenuate hepatic steatosis by activating AMPK and GPR signaling while suppressing TLR4-mediated inflammation. Dysbiosis reduces SCFA production, exacerbating intestinal barrier dysfunction and hepatic lipid deposition. Secondary BAs: Inhibit hepatocyte steatosis via TGR5/FXR signaling activation, whereas dysmetabolism of primary Bas promotes barrier disruption. LPS: Triggers hepatocyte inflammation and fibrosis through TLR4/NF-κB pathway activation. Endogenous ethanol: Upregulates CYP2E1 to induce oxidative stress and acetaldehyde-mediated hepatotoxicity. Choline-TMA/TMAO axis: Microbial conversion of choline to trimethylamine (TMA) and subsequent hepatic oxidation to TMAO suppresses FXR signaling, aggravating steatosis. Amino acids: BCAAs promote lipotoxicity via dual regulation of adipocyte lipolysis and hepatic mTOR signaling; AHR-activating Kyn exacerbates steatosis, while gut microbiota-derived indole derivatives enhance barrier integrity and suppress inflammation. Abbreviations: AMPK, AMP-activated protein kinase; GPR, G-protein-coupled receptor; TLR4, Toll-like receptor 4; TGR5, G-protein-coupled bile acid receptor 1; FXR, Farnesoid X receptor; CYP2E1, cytochrome P450 2E1; TMA, trimethylamine; TMAO, trimethylamine N-oxide; mTOR, mammalian target of rapamycin. The figure was created using Figdraw
